Protein glycosylation in Pisum sativum (Garden pea) (Lathyrus oleraceus)

Class: Protein modification

Member: Dolichyl-diphosphooligosaccharide--protein glycosyltransferase subunit DAD1, gene DAD1, UniProt Q9ZRA3
  Location: Endoplasmic reticulum membrane; Multi-pass membrane protein
  Function: Subunit of the oligosaccharyl transferase (OST) complex that catalyzes the initial transfer of a defined glycan (Glc(3)Man(9)GlcNAc(2) in eukaryotes) from the lipid carrier dolichol-pyrophosphate to an asparagine residue within an Asn-Xaa-Ser/Thr consensus motif in nascent polypeptide chains, the first step in protein N-glycosylation. N-glycosylation occurs cotranslationally and the complex associates with the Sec61 complex at the channel-forming translocon complex that mediates protein translocation across the endoplasmic reticulum (ER). All subunits are required for a maximal enzyme activity.
Member: Galactoside 2-alpha-L-fucosyltransferase, gene FT1, UniProt Q9M5Q1, EC 2.4.1.-
  Location: Golgi apparatus, Golgi stack membrane; Single-pass type II membrane protein
  Function: Involved in cell wall biosynthesis. Adds the terminal fucosyl residue on xyloglucan side chains.
